Trpc6 (transient receptor potential cation channel, subfamily C, member 6)
Mus musculus, PhosphoSitePlus regulatory sites

Protein type: Channel, cation; Membrane protein, integral; Membrane protein, multi-pass
UniProt: Q61143

Modified sites with a known effect (4):
- S28 phosphorylation: AGTRRNEsQDYLLMD | function: activity, inhibited | PMID 22001259
- T69 phosphorylation: RLTHRRQtILREKGR | function: activity, inhibited | process: cell motility, inhibited | PMID 18617565; 20177073; 20448219; 23814119; 24740790; 36068079
- S448 phosphorylation: KFVAHAAsFTIFLGL | domain TM; Ion_trans | function: activity, inhibited | PMID 20961851
- T487 phosphorylation: RQLFRMKtSCFSWME | domain Ion_trans; TM | function: activity, induced | note: Regulates channel activity induced by AVP receptor stimulation | PMID 23529130
